EC 3.2.2.22: rRNA N-glycosylase (BRENDA) (part 6 of 11)
Reaction: hydrolysis of the N-glycosylic bond at A-4324 in 28S rRNA from rat ribosomes
Localisation in Phytolacca americana: the enzyme is synthesized as inactive precursor protein, accumulated in the endoplasmic reticulum associated to membranes, and needs to cleaved to the mature active form in the endoplasmic reticulum of the targeted cell, the mature form is retro-translocated from the ER to the cytosol where it is accumulated and escapes degradation, residues E176 and N70 are essential for catalytic activity [Parikh 2005]
Source tissue in Phytolacca americana: leaf [Endo 1988c, Peumans 2001, Parikh 2005, Baldwin 2009]; seed [Endo 1988c, Barbieri 2000]; leaf (PAP in spring leaf and probably during the whole plant life) [Zhao 2004]; leaf (PAP-II in summer leaf) [Zhao 2004]; root (PAP-R) [Zhao 2004]; seed (PAP-S) [Zhao 2004, Hartley 2004]; leaf (PAP in spring leaf, PAP-II in summer leaf) [Hartley 2004]; leaf (spring leaves) [Uckun 2005]; leaf (Phytolacca americana) [Nagasawa 2008]
Post-translational modification in Phytolacca americana: proteolytic modification (the enzyme is synthesized as inactive precursor protein and needs to cleaved to the mature active form in the endoplasmic reticulum of the targeted cell, the mature form is retro-translocated from the ER to the cytosol where it escapes degradation) [Parikh 2005]; proteolytic modification enzyme is synthesized in pokeweed plants as a 313-amino-acid precursor with a 22-amino-acid N-terminal signal sequence and a 29-amino-acid C-terminal extension [Baykal 2007]
Variants in Phytolacca americana: E176V (site-directed mutagenesis, inactive mutant showing no cytotoxicity) [Parikh 2005]; N70A (site-directed mutagenesis, the mutation delays the enzyme depurination activity on ribosomes and the onset of translation arrest, N70A PAP shows highly reduced cytotoxicity and destabilizes its own mRNA, but binds to cap and blocks cap-dependent translation) [Parikh 2005]; construction of nontoxic mutant PAPs [Picard 2005]; expression of PAP in transgenic plants, e.g. Nicotiana tabacum, confers resistance to potato virus X and fungus Rhizoconia solani [Stirpe 2004]; C259A decrease in processing of the C-terminal extension [Baykal 2007]; G75D no maturation of precursor form, localization exclusivelly in the membrane fraction [Baykal 2007]; L252K delayed appearance of mature form in the cytosol [Baykal 2007]; L252stop accumulation of the truncated protein primarily in the membrane fraction, at the lumenal side of microsomal membranes [Baykal 2007]; N253A like wild-type, localization in the cytosol [Baykal 2007]; N253R like wild-type, localization in the cytosol [Baykal 2007]; N253stop reduced accumulation of the protein in the cytosol, appearance of a slightly larger form in the membrane fraction [Baykal 2007]; T262stop present in both the membrane fraction and the cytosol [Baykal 2007]; V73E no maturation of precursor form, reduced stability, localized to the lumenal side of microsomal membranes [Baykal 2007]; Y254stop retains the ability to accumulate in the cytosol [Baykal 2007]; chimera proteins of 3 domains of pokeweed antiviral protein (PAP) and karasurin-A (N-terminal 1-74, central 75-177, C-terminal 178-262), C-terminal end determines determines specificity to eukaryotic or eukaryotic and prokaryotic ribosomes, PAP-region 209-225 is required for activity towards prokaryotic ribosomes [Nagasawa 2008]
Subunits in Phytolacca americana: monomer [Parikh 2005]; monomer (subunit A) [Stirpe 2004]
Molecular weight in Phytolacca americana: 29000 Da (isoform PAP) [Endo 1988c]; 30000 Da (isoform PAP II) [Endo 1988c]; 31000 Da (isoform PAP-S) [Endo 1988c]
pH optimum in Phytolacca americana: 4 (polynucleotide:adenosine glycosidase) [Hartley 2004]; 7.5 (assay at) [Picard 2005]
Temperature optimum in Phytolacca americana: 30 °C (assay at) [Picard 2005]
Temperature range in Phytolacca americana: 5-32 °C [Baldwin 2009]
Cloning in Phytolacca americana: DNA and amino acid sequence determination of PAP, expression in Escherichia coli strain JM101 [Zhao 2004]; DNA and amino acid sequence determination of PAP-II, expression in Escherichia coli strain JM101 [Zhao 2004]; DNA and amino acid sequence determination of PAP-R, expression in Escherichia coli strain JM101 [Zhao 2004]; DNA and amino acid sequence determination of PAP-S, expression in Escherichia coli strain JM101 [Zhao 2004]; expression of His-tagged wild-type and mutant PAPs in Escherichia coli strain BL21(DE3) [Parikh 2005]; expression of wild-type PAP in yeast, and of mutant PAPs in Escherichia coli [Picard 2005]; expression in Saccharomyces cerevisiae strain mak8-1 which is more resistant to the enzyme in vivo due to higher affinity for aminoacyl-tRNA [Mansouri 2006]; plasmid pMAL-c2 to amplify pokeweed antiviral protein and karasurin-A by PCR, expression in Escherichia coli XL1-Blue cells with expression plasmid pGEX-6P-1 [Nagasawa 2008]
Purification in Phytolacca americana: recombinant PAP from Escherichia coli strain JM101 by an alkaline method [Zhao 2004]; recombinant PAP-II from Escherichia coli strain JM101 by an alkaline method [Zhao 2004]; recombinant PAP-R from Escherichia coli strain JM101 by an alkaline method [Zhao 2004]; recombinant PAP-S from Escherichia coli strain JM101 by an alkaline method [Zhao 2004]; recombinant His-tagged wild-type and mutant PAPs from Escherichia coli strain BL21(DE3) by m7G affinity chromatography [Parikh 2005]; native PAP from spring leaves in four steps, ammonium sulfate fractionation, anion and cation exchange chromatography, and dialysis, to homogeneity [Uckun 2005]; by affinity chromatography on a m7G-resin [Wang 2006c]; homogenized frozen leaves filtered through cheesecloth, centrifuged, saturated with ammonium sulfate to 60%, stirred, all at 4 degrees Celsius, centrifuged, pellet resuspended in 20 mM Tris-HCl, pH 7.5 with 1 mM beta-mercaptoethanol, and 0.2 mM EDTA, dialyzed against buffer, centrifuged, loaded onto HiTrap Q FF column, bound proteins loaded onto HiTrap SP FF column, eluted with NaCl gradient, PAP elutes at about 250 mM NaCl [Baldwin 2009]; cell centrifugation, washing, lysozyme application, sonication, centrifugation, supernatants applied to GSTrap FF column, elution with sonication buffer and 10 mM reduced glutathione, desalted, concentrated and glutathione S-transferase (GST) cleaved off with PreScission Protease [Nagasawa 2008]
Application in Phytolacca americana: agriculture (PAP can be useful against plant virus infections) [Stirpe 2004]; medicine (PAP acts as immunotoxin) [Stirpe 2004]
Names used in Phytolacca americana: pokeweed antiviral protein [Endo 1988c, Peumans 2001, Parikh 2005, Picard 2005, Stirpe 2004, Ayub 2008, Baldwin 2009, Nagasawa 2008]; PAP-S [Barbieri 2000, Peumans 2001, Zhao 2004, Hartley 2004, Bertholdo-Vargas 2009]; PAP [Peumans 2001, Zhao 2004, Parikh 2005, Hartley 2004, Uckun 2005, Picard 2005, Wang 2006c, Stirpe 2004, Baldwin 2009]; PAP-I [Peumans 2001]; PAP-II [Peumans 2001, Zhao 2004, Hartley 2004]; PAP-III [Peumans 2001]; PAP-R [Zhao 2004]; pokeweed anti-viral protein [Zhao 2004, Uckun 2005, Wang 2006c]; ribosome-specific N-glycosidase [Zhao 2004]; type I ribosome-inactivating protein [Zhao 2004, Parikh 2005, Hartley 2004, Uckun 2005, Picard 2005, Wang 2006c, Stirpe 2004]; type I RIP [Parikh 2005, Hartley 2004]; PAGase [Hartley 2004]; polynucleotide:adenosine glycosidase [Hartley 2004]; type 1 RIP [Stirpe 2004]; ribosome inactivating protein [Baldwin 2009]; PAP (recombinantly combined with karasurin-A (KRN) of Trichosanthes kirilowii) [Nagasawa 2008]; ribosome-inactivating protein [Stirpe 2013]; RIP [Stirpe 2013]
Organism in Phytolacca americana: pokeweed antiviral protein [Baykal 2007]

Protein in Sambucus nigra: elderberry [de Benito 1998]; studied in [Hartley 2004, Battelli 2004, Vandenbussche 2004a, Shahidi-Noghabi 2011]; several isozymes [Stirpe 2004]; isoform nigrin B [Munoz 2007]; elderberry, transgenic tobacco plants' action on hemipteran insects pea aphid Acyrthosiphon pisum and tobacco aphid Myzus nicotianae [Shahidi-Noghabi 2008]
Reaction and mechanism in Sambucus nigra: A4324 in 28S rRNA + H2O = deadenylated 28S rRNA + adenine (catalytic mechanism) [Stirpe 2004]
Natural substrates and products in Sambucus nigra: rRNA + H2O -> ? [de Benito 1998]; isozyme SNAV, i.e. nigrin b, binds specifically to terminal GalNAc or to a lesser extent to Gal, while isozymes SNAI and SNAIf bind preferably to terminal N-acetylneuramic acid of the target cell surface receptor [Hartley 2004]; the enzyme inhibits the target cell protein synthesis and causes apoptosis, interaction of nigrin b with HeLa cells: binding to cell surface receptors, uptake by endocytosis and accumulation, intracellular localization in the Golgi apparatus and translocation via endoplamic reticulum into the cytosol, degradation and exocytosis, overview [Battelli 2004]; tobacco mosaic virus RNA + H2O -> ? (SNA-I, SNA-V, and SNLRP show anti-viral activity) [Vandenbussche 2004a]; large rRNA + H2O -> ? (the enzyme highly inhibits protein synthesis by ribosome inactivation via depurination of rRNA at a specific site) [Stirpe 2004]; the Sambucus nigra agglutinins, including isozyme nigrin B, are non-cytotoxic type 2 RIPs, eventhough they shows high cell entry and enzyme activity rates, due to rapid degradation and excretion from the targeted cells, nigrin b causes gut derangement in mice at high doses [Stirpe 2004]; doses of more than 100 microg/ml SNA-I fed to pea aphids are toxic: LC50 = 374 microg/ml, doses of 100 and 50 microg/ml SNA-I reduce fecundity of pea aphids by about 70% and 43%, respectively, reduced survival and fecundity of adult tobacco aphids feeding on transgenic single SNA-I mutant tobacco plants (Nicotiana tabacum cv Samsun NN), not on double mutants that have no effect comparable to control plants that do not express SNA-I [Shahidi-Noghabi 2008]
Substrates and products in Sambucus nigra: inactive against plant ribosomes [de Benito 1998]; supercoiled double-stranded DNA + H2O -> nicked and linear forms of DNA (topological activity on pBlueScript SK+DNA) [de Benito 1998]; DNA + H2O -> ? (primarily DNA substrate, polynucleotide:adenosine glycosidase activity) [Hartley 2004]; naked rRNA + H2O -> ? (primarily DNA substrate, polynucleotide:adenosine glycosidase activity) [Hartley 2004]; polyA + H2O -> ? (primarily DNA substrate, polynucleotide:adenosine glycosidase activity) [Hartley 2004]; the elderberry type-2 ribosome-inactivating proteins SNA-I, SNA-V, and SNLRP are devoid of all rRNA N-glycosylase activity towards plant ribosomes, SNLRP possesses no sugar binding activity in contrast to SNA-I and SNA-V [Vandenbussche 2004a]; tobacco mosaic virus RNA + H2O -> ? (SNA-I, SNA-V, and SNLRP show polynucleotide-adenosine glycosylase activity, i.e. PAG activity, releasing adenine) [Vandenbussche 2004a]
Specific activity in Sambucus nigra: purified recombinant SNA-I shows very low activity, purified recombinant SNA-IV is inactive, TMV anti-viral activity of recombinant RIPs, overview [Vandenbussche 2004a]; 0.000011 µmol/min/mg (purified recombinant SNA-V, substrate tobacco mosaic virus RNA, polynucleotide-adenosine glycosylase activity) [Vandenbussche 2004a]; 0.000014 µmol/min/mg (purified recombinant SNLRP, substrate tobacco mosaic virus RNA, polynucleotide-adenosine glycosylase activity) [Vandenbussche 2004a]
Source tissue in Sambucus nigra: bark [de Benito 1998, Shahidi-Noghabi 2008, Shahidi-Noghabi 2011]; fruit (nigritin f1 constitutive expressed in both green and mature intact elderberries, nigritin f2 is inducible and appears only in mature intact elderberries) [de Benito 1998]; bark (isozymes SNAI and SNAV) [Hartley 2004]; fruit (isozyme SNAIf) [Hartley 2004]
Variants in Sambucus nigra: generation of Nicotiana tabacum cv. Samsun NN transgenic plants expressing SNA-I, SNA-IV, SNA-V, and SNLRP in leaves, the transgenic plants show anti-viral activity against the tobacco mosaic virus due to the recombinant polynucleotide-adenosine glycosylase activity, overview [Vandenbussche 2004a]; construction of a immunotoxin consisting of the non-toxic type 2 ribosome-inactivating protein nigrin b linked to the monoclonal anti-human CD105 antibody 44G4. The immunotoxin kills specifically mouse fibroblasts expressing the biomarker CD105 with an IC50 value of 0.6 nM while nigrin does it at 0.24 microM [Munoz 2007]; D231E (B chain mutation in one carbohydrate binding site, reduced insecticidal activity, recombinant tobacco plant mutants SNA-I 103M1 and SNA-I 107M1) [Shahidi-Noghabi 2008]; N48S/D231E (B chain mutation in both carbohydrate binding sites almost abolished insecticidal activity comparable to control plants, recombinant tobacco plant mutants SNA-I 109M2 and SNA-I 112M2) [Shahidi-Noghabi 2008]
Subunits in Sambucus nigra: structure comparison and analysis [Hartley 2004]; x * 30000-35000, recombinant SNA-I, SNA-IV, SNA-V, and SNLRP, SDS-PAGE [Vandenbussche 2004a]; dimer (subunit A and subunit B connected by a disulfide bridge) [Stirpe 2004]
Molecular weight in Sambucus nigra: 23570 Da (nigritin f2, mass spectrometry) [de Benito 1998]; 24100 Da (nigritin f1, mass spectrometry) [de Benito 1998]
pH optimum in Sambucus nigra: 4 (polynucleotide-adenosine glycosylase activity assay at) [Vandenbussche 2004a]
Temperature optimum in Sambucus nigra: 37 °C (in vivo assay at) [Battelli 2004]; 30 °C (polynucleotide-adenosine glycosylase activity assay at) [Vandenbussche 2004a]
Cloning in Sambucus nigra: expression of SNA-I, SNA-IV, SNA-V, and SNLRP in Nicotiana tabacum cv. Samsun NN transgenic plants, expression levels, overview [Vandenbussche 2004a]; cauliflower mosaic virus promoter [Shahidi-Noghabi 2008]
Purification in Sambucus nigra: recombinant SNA-I, SNA-IV, SNA-V, and SNLRP from Nicotiana tabacum cv. Samsun NN transgenic plants by ion exchange chromatography, and fetuin affinity chromatography for SNA-I, recombinant SNA-IV and SNA-V are purified by ammonium sulfate fractionation, galactose affinity chromatography, and hydrophobic interaction chromatography, recombinant SNLRP is purified by ion exchange chromatography and gel filtration [Vandenbussche 2004a]; affinity chromatography on fetuin-Sepharose 4B and gel filtration of homogenized elderberry bark, homogenized leaves of tobacco plants centrifuged [Shahidi-Noghabi 2008]; fetuin-Sepharose column chromatography and galactose-Sepharose column chromatograhy [Shahidi-Noghabi 2011]
Application in Sambucus nigra: medicine (construction of a immunotoxin consisting of the non-toxic type 2 ribosome-inactivating protein nigrin b linked to the monoclonal anti-human CD105 antibody 44G4. The immunotoxin kills specifically mouse fibroblasts expressing the biomarker CD105 with an IC50 value of 0.6 nM while nigrin does it at 0.24 microM. The immunotoxin accumulates in a perinuclear region) [Munoz 2007]
Names used in Sambucus nigra: nigritin f1 [de Benito 1998]; nigritin f2 [de Benito 1998]; cytotoxic ribosome-inactivating lectin [Hartley 2004]; nigrin b [Hartley 2004, Battelli 2004, Stirpe 2004]; PGase [Hartley 2004]; polynucleotide:adenosine glycosidase [Hartley 2004]; SnaI [Hartley 2004]; SNAIf [Hartley 2004]; SNAV [Hartley 2004]; type II ribosome-inactivating protein [Hartley 2004, Battelli 2004, Vandenbussche 2004a, Stirpe 2004]; type 2 RIP [Battelli 2004, Stirpe 2004, Shahidi-Noghabi 2011]; SNA-I [Vandenbussche 2004a, Shahidi-Noghabi 2008, Shahidi-Noghabi 2011]; SNA-V [Vandenbussche 2004a]; SNLRP [Vandenbussche 2004a]; type 2 ribosome-inactivating protein [Vandenbussche 2004a]; type-2 RIP [Vandenbussche 2004a]; Sambucus nigra agglutinin [Stirpe 2004]; SNA [Stirpe 2004]; Sambucus nigra agglutinin I [Shahidi-Noghabi 2008]; type-2 ribosome-inactivating protein [Shahidi-Noghabi 2008]; ribosome-inactivating protein [Shahidi-Noghabi 2011]

Protein in Trichosanthes kirilowii: studied in [Peumans 2001, Hartley 2004, Sha 2008, Shu 2009, Lee 2013, Liu 2017]; traditional chinese medicine plant [Stirpe 2004]; P09989 (isoform trichosanthin, i.e. TCS) [Ayub 2008]; isoform Tychi, expression is induced by infection with Fusarium oxysporum. Enzyme exhibits RNA N-glycosidase and chitin hydrolase activities [Xu 2008]; P09989 [Chan 2007]; P09989 (medicinal plant with anti-tumor and anti-HIV properties) [Too 2009]; P24478 (var. japonica) [Nagasawa 2008]; Q8W4U4 [Stirpe 2013]
Reaction and mechanism in Trichosanthes kirilowii: A4324 in 28S rRNA + H2O = deadenylated 28S rRNA + adenine (catalytic mechanism) [Stirpe 2004]
Natural substrates and products in Trichosanthes kirilowii: rRNA + H2O -> ? [Peumans 2001, Stirpe 2013]; trichosanthin is immunogenic and leads to IgE production in humans, Trichosanthes kirilowii root tubers containing trichosanthin causes abortion, overview [Stirpe 2004]; depurination of specific adenine at sarcin-ricin loop of 28S rRNA, preventing the binding of elongation factors to the GTPase activation centre of the ribosome [Too 2009]; karasurin-A shows RNA N-glycosidase activity only towards eukaryotic ribosomes while pokeweed antiviral protein is active towards eukaryotic and prokaryotic ribosomes, removal of specific adenine from alpha-sarcin/ricin loop of the large rRNA, substrate specificity (eukaryotic/prokaryotic) determined by C-terminus residues 209-225 [Nagasawa 2008]; 23S rRNA + H2O -> ? [Lee 2013]; 28S rRNA + H2O -> ? [Lee 2013]
Substrates and products in Trichosanthes kirilowii: the enzyme shows polynucleotide:adenosine glycosidase, PAGase, activity [Hartley 2004]; 28Sdelta rRNA + H2O -> ? (product: depurination of the A51 residue of Trypanosoma cruzi 28Sdelta rRNA, the C-terminal end of ribosomal P proteins is required for full activity of trichosanthin) [Ayub 2008]; in a cell-free rabbit reticulocyte lysate system, enzyme inhibits protein synthesis with an IC50 of about 5 nM. Enzyme is cytotoxic to leukemia U937 and choriocarcinoma JAR cells [Xu 2008]; rRNA + H2O -> ? (depurination of A-4324 of 28S rRNA, inhibition of protein synthesis in a nuclease-untreated rabbit reticulocyte lysate) [Too 2009]; RNA + H2O -> ? (ribosomes from rat liver (eukaryotic) and Escherichia coli JM109 (prokaryotic), 37°C, 25 mM Tris-HCl buffer, pH 7.6 with 50 mM KCl and 5 mM MgCl2) [Nagasawa 2008]; Trichosanthrip acts on 28S rRNA, and inhibits protein synthesis in rabbit reticulocyte lysates, overview [Shu 2009]; the enzyme can depurinate hybrid ribosomes carrying P1-P2 heterodimer but not Escherichia coli 50 S ribosomes or 50 S coreribosomes [Lee 2013]; rat 28S rRNA + H2O -> ? [Liu 2017]
Inhibitors (-) in Trichosanthes kirilowii: scFvC5 (single chain fragment variable antibody, blocks interaction between trichosanthin K173, R174, and K177 residues and ribosomal P proteins protecting ribosomes from inactivation) [Ayub 2008]
Function in Trichosanthes kirilowii: physiological function (trichosanthin is highly toxic to trophoblasts and choriocarcinoma cells. Low-density lipoprotein receptor-related protein 1 is an essential receptor for trichosanthin in 2-choriocarcinoma cell lines) [Liu 2017]
Source tissue in Trichosanthes kirilowii: root [Hartley 2004, Nagasawa 2008]; tuberous root [Stirpe 2004]; seed [Shu 2009]
Variants in Trichosanthes kirilowii: D176A (1.5fold increase in enzyme concentration required for 50% inhibition of protein synthesis) [Chan 2007]; K173A (weakened binding to eukaryotic ribosomal protein P2, 7.5fold increase in enzyme concentration required for 50% inhibition of protein synthesis) [Chan 2007]; K173A/R174A/K177A (mutant unable to bind to eucaryotic ribosomal protein P2 and to ribosomal stalk in vitro, 18fold less active in inhibition of translation than wild-type) [Chan 2007]; K177A (weakened binding to eukaryotic ribosomal protein P2, 3fold increase in enzyme concentration required for 50% inhibition of protein synthesis) [Chan 2007]; R174A (weakened binding to eukaryotic ribosomal protein P2, 6fold increase in enzyme concentration required for 50% inhibition of protein synthesis) [Chan 2007]; K173A/R174A/K177A (no ribosome interaction, drastically reduced N-glycosidase acitivity) [Too 2009]; V232K/N236D (17-fold reduced activity compared to wild-type, no ribosome interaction, V232K is at mouth of hydrophobic pocket, where the LF motif of c11-P binds, expected to block the access of the P-protein to the pocket, N236D substitution removes hydrogen bond between the amide of Asn236 and the backbone carbonyl of Leu9 of c11-P) [Too 2009]; chimera proteins of 3 domains of pokeweed antiviral protein and karasurin-A (N-terminal 1-74, central 75-177, C-terminal 178-262), C-terminal end determines determines specificity to eukaryotic or eukaryotic and prokaryotic ribosomes, PAP-region 209-225 is required for activity towards prokaryotic ribosomes [Nagasawa 2008]
Subunits in Trichosanthes kirilowii: monomer (subunit A) [Stirpe 2004]; trichosanthin interacts with the C-terminal tail of eukaryotic ribosomal protein P2, involving residues K173, R174, and K177 of trichosanthin [Chan 2007]; x * 13000, SDS-PAGE, x * 10964.6, mass spectrometry [Shu 2009]; tryptic peptides mapping, overview [Shu 2009]; x * 27000, SDS-PAGE [Liu 2017]
Molecular weight in Trichosanthes kirilowii: 13000 Da (x * 13000, SDS-PAGE, x * 10964.6, mass spectrometry) [Shu 2009]
Crystal structure in Trichosanthes kirilowii: in complex with 11-mer of P-protein C-terminal end (c11-P) [Too 2009]
Cloning in Trichosanthes kirilowii: expressed in Escherichia coli BL21 (DE3) pLysS [Too 2009]; plasmid pMAL-c2 to amplify pokeweed antiviral protein and karasurin-A by PCR, expression in Escherichia coli XL1-Blue cells with expression plasmid pGEX-6P-1 [Nagasawa 2008]; expressed in Escherichia coli [Lee 2013]
Purification in Trichosanthes kirilowii: Hi-Trap CM-Sepharose column followed by Hi-Trap SP-Sepharose column with 20 mM phosphate buffer, pH 6.7 [Too 2009]; cell centrifugation, washing, lysozyme application, sonication, centrifugation, supernatants applied to GSTrap FF column, elution with sonication buffer and 10 mM reduced glutathione, desalted, concentrated and glutathione S-transferase (GST) cleaved off with PreScission Protease [Nagasawa 2008]; native enzyme from mature seeds by ammonium sulfate fractionation, cation exchange chromatography and gel filtration to 96.6% purity [Shu 2009]
Application in Trichosanthes kirilowii: medicine (trichosanthin is immunogenic and leads to IgE production in humans, Trichosanthes kirilowii is a traditional chinese medicine plant, root tubers containing trichosanthin cause abortion, overview) [Stirpe 2004]; medicine (injection of trichosanthin into rat eyes causes distinct retinal changes at 1 nM. Toxic effects are most pronounced in the cells of the outer nuclear layer, less pronounced on those of the inner nuclear layer, and little on the ganglion cells. Apoptosis is the predominant type of cell death induced by trichosanthin) [Sha 2008]; medicine (the enzyme is used in the official Chinese medicine to induce abortion and to treat hydatidiform mol) [Stirpe 2013]
Names used in Trichosanthes kirilowii: trichosnathin [Hartley 2004]; type I ribosome-inactivating protein [Hartley 2004, Stirpe 2004]; type I RIP [Hartley 2004]; trichosanthin [Stirpe 2004, Lee 2013, Stirpe 2013, Liu 2017]; type 1 RIP [Stirpe 2004]; TCS [Ayub 2008, Lee 2013]; TYchi [Xu 2008]; trichosanthin (TCS) [Too 2009]; karasurin-A (KRN recombinantly combined with pokeweed antiviral protein (PAP)) [Nagasawa 2008]; ribosome-inactivating protein [Shu 2009, Stirpe 2013]; rRNA N-glycosidase [Shu 2009]; Trichosanthrip [Shu 2009]; ribosomal inactivating protein [Lee 2013]; RIP [Lee 2013, Stirpe 2013]

References:
[Endo 1988c] Endo, Y.; Tsurugi, K.; Lambert, J.M. The site of action of six different ribosome-inactivating proteins from plants on eukaryotic ribosomes: the RNA N-glycosidase activity of the proteins (1988), Biochem. Biophys. Res. Commun., 150, 1032-1036.
[de Benito 1998] de Benito, F.M.; Iglesias, R.; Ferreras, J.M.; Citores, L.; Camafeita, E.; Mendez, E.; Girbes, T. Constitutive and inducible type 1 ribosome-inactivating proteins (RIPs) in elderberry (Sambucus nigra L.) (1998), FEBS Lett., 428, 75-79.
[Barbieri 2000] Barbieri, L.; Valbonesi, P.; Righi, F.; Zuccheri, G.; Monti, F.; Gorini, P.; Samori, B.; Stirpe, F. Polynucleotide:Adenosine glycosidase is the sole activity of ribosome-inactivating proteins on DNA (2000), J. Biochem., 128, 883-889.
[Peumans 2001] Peumans, W.J.; Hao, Q.; Van Damme, E.J. Ribosome-inactivating proteins from plants: more than RNA N-glycosidases? (2001), FASEB J., 15, 1493-1506.
[Zhao 2004] Zhao, Y.; Wang, X.; Zhou, G.; Li, H. A pokeweed antiviral protein gene in roots of Phytolacca americana (2004), Acta Virol., 48, 131-132.
[Parikh 2005] Parikh, B.A.; Baykal, U.; Di, R.; Tumer, N.E. Evidence for retro-translocation of pokeweed antiviral protein from endoplasmic reticulum into cytosol and separation of its activity on ribosomes from its activity on capped RNA (2005), Biochemistry, 44, 2478-2490.
[Hartley 2004] Hartley, M.R.; Lord, J.M. Cytotoxic ribosome-inactivating lectins from plants (2004), Biochim. Biophys. Acta, 1701, 1-14.
[Uckun 2005] Uckun, F.M.; Rustamova, L.; Vassilev, A.O.; Tibbles, H.E.; Petkevich, A.S. CNS activity of pokeweed anti-viral protein (PAP) in mice infected with lymphocytic choriomeningitis virus (LCMV) (2005), BMC Infect. Dis., 5, 9.
[Battelli 2004] Battelli, M.G.; Musiani, S.; Buonamici, L.; Santi, S.; Riccio, M.; Maraldi, N.M.; Girbes, T.; Stirpe, F. Interaction of volkensin with HeLa cells: binding, uptake, intracellular localization, degradation and exocytosis (2004), Cell. Mol. Life Sci., 61, 1975-1984.
[Vandenbussche 2004a] Vandenbussche, F.; Desmyter, S.; Ciani, M.; Proost, P.; Peumans, W.J.; Van Damme, E.J. Analysis of the in planta antiviral activity of elderberry ribosome-inactivating proteins (2004), Eur. J. Biochem., 271, 1508-1515.
[Picard 2005] Picard, D.; Kao, C.C.; Hudak, K.A. Pokeweed antiviral protein inhibits brome mosaic virus replication in plant cells (2005), J. Biol. Chem., 280, 20069-20075.
[Wang 2006c] Wang, M.; Hudak, K.A. A novel interaction of pokeweed antiviral protein with translation initiation factors 4G and iso4G: a potential indirect mechanism to access viral RNAs (2006), Nucleic Acids Res., 34, 1174-1181.
[Stirpe 2004] Stirpe, F. Ribosome-inactivating proteins (2004), Toxicon, 44, 371-383.
[Ayub 2008] Ayub, M.J.; Smulski, C.R.; Ma, K.W.; Levin, M.J.; Shaw, P.C.; Wong, K.B. The C-terminal end of P proteins mediates ribosome inactivation by trichosanthin but does not affect the pokeweed antiviral protein activity (2008), Biochem. Biophys. Res. Commun., 369, 314-319.
[Munoz 2007] Munoz, R.; Arias, Y.; Ferreras, J.M.; Rojo, M.A.; Gayoso, M.J.; Nocito, M.; Benitez, J.; Jimenez, P.; Bernabeu, C.; Girbes, T. Targeting a marker of the tumour neovasculature using a novel anti-human CD105-immunotoxin containing the non-toxic type 2 ribosome-inactivating protein nigrin b (2007), Cancer Lett., 256, 73-80.
[Xu 2008] Xu, L.; Wang, Y.; Wang, L.; Gao, Y.; An, C. TYchi, a novel chitinase with RNA N-glycosidase and anti-tumor activities (2008), Front. Biosci., 13, 3127-3135.
[Chan 2007] Chan, D.S.; Chu, L.O.; Lee, K.M.; Too, P.H.; Ma, K.W.; Sze, K.H.; Zhu, G.; Shaw, P.C.; Wong, K.B. Interaction between trichosanthin, a ribosome-inactivating protein, and the ribosomal stalk protein P2 by chemical shift perturbation and mutagenesis analyses (2007), Nucleic Acids Res., 35, 1660-1672.
[Baykal 2007] Baykal, U.; Tumer, N.E. The C-terminus of pokeweed antiviral protein has distinct roles in transport to the cytosol, ribosome depurination and cytotoxicity (2007), Plant J., 49, 995-1007.
[Mansouri 2006] Mansouri, S.; Nourollahzadeh, E.; Hudak, K.A. Pokeweed antiviral protein depurinates the sarcin/ricin loop of the rRNA prior to binding of aminoacyl-tRNA to the ribosomal A-site (2006), RNA, 12, 1683-1692.
[Sha 2008] Sha, O.; Kwong, W.H.; Pang Cho, E.Y.; Wai Yew, D.T.; Ng, T.B. Different neuronal toxicity of single-chain ribosome-inactivating proteins on the rat retina (2008), Toxicon, 51, 45-53.
[Baldwin 2009] Baldwin, A.E.; Khan, M.A.; Tumer, N.E.; Goss, D.J.; Friedland, D.E. Characterization of pokeweed antiviral protein binding to mRNA cap analogs: competition with nucleotides and enhancement by translation initiation factor iso4G (2009), Biochim. Biophys. Acta, 1789, 109-116.
[Bertholdo-Vargas 2009] Bertholdo-Vargas, L.R.; Martins, J.N.; Bordin, D.; Salvador, M.; Schafer, A.E.; Barros, N.M.; Barbieri, L.; Stirpe, F.; Carlini, C.R. Type 1 ribosome-inactivating proteins - entomotoxic, oxidative and genotoxic action on Anticarsia gemmatalis (Huebner) and Spodoptera frugiperda (J.E. Smith) (Lepidoptera: Noctuidae) (2009), J. Insect Physiol., 55, 51-58.
[Too 2009] Too, P.H.; Ma, M.K.; Mak, A.N.; Wong, Y.T.; Tung, C.K.; Zhu, G.; Au, S.W.; Wong, K.B.; Shaw, P.C. The C-terminal fragment of the ribosomal P protein complexed to trichosanthin reveals the interaction between the ribosome-inactivating protein and the ribosome (2009), Nucleic Acids Res., 37, 602-610.
[Nagasawa 2008] Nagasawa, Y.; Fujii, K.; Yoshikawa, T.; Kobayashi, Y.; Kondo, T. Pokeweed antiviral protein region Gly209-Lys225 is critical for RNA N-glycosidase activity of the prokaryotic ribosome (2008), Phytochemistry, 69, 1653-1660.
[Shahidi-Noghabi 2008] Shahidi-Noghabi, S.; Van Damme, E.J.; Smagghe, G. Carbohydrate-binding activity of the type-2 ribosome-inactivating protein SNA-I from elderberry (Sambucus nigra) is a determining factor for its insecticidal activity (2008), Phytochemistry, 69, 2972-2978.
[Shu 2009] Shu, S.H.; Xie, G.Z.; Guo, X.L.; Wang, M. Purification and characterization of a novel ribosome-inactivating protein from seeds of Trichosanthes kirilowii Maxim (2009), Protein Expr. Purif., 67, 120-125.
[Shahidi-Noghabi 2011] Shahidi-Noghabi, S.; Van Damme, E.J.; De Vos, W.H.; Smagghe, G. Internalization of Sambucus nigra agglutinins I and II in insect midgut CF-203 cells (2011), Arch. Insect Biochem. Physiol., 76, 211-222.
[Lee 2013] Lee, K.M.; Yusa, K.; Chu, L.O.; Yu, C.W.; Oono, M.; Miyoshi, T.; Ito, K.; Shaw, P.C.; Wong, K.B.; Uchiumi, T. Solution structure of human P1?P2 heterodimer provides insights into the role of eukaryotic stalk in recruiting the ribosome-inactivating protein trichosanthin to the ribosome (2013), Nucleic Acids Res., 41, 8776-8787.
[Stirpe 2013] Stirpe, F. Ribosome-inactivating proteins: from toxins to useful proteins (2013), Toxicon, 67, 12-16.
[Liu 2017] Liu, W.Y. Research on ribosome-inactivating proteins from angiospermae to gymnospermae and cryptogamia (2017), Am. J. Transl. Res., 9, 5719-5742 .